RHEA:27282: 2-amino-5-formylamino-6-ribosylaminopyrimidin-4(3H)-one 5'-monophosphate deformylase

Enzyme classification: EC 3.5.1.102, 2-amino-5-formylamino-6-ribosylaminopyrimidin-4(3H)-one 5'-monophosphate deformylase
Equation: 2-amino-5-formylamino-6-(5-phospho-D-ribosylamino)pyrimidin-4(3H)-one + H2O = 2,5-diamino-6-(1-D-ribosylamino)pyrimidin-4(3H)-one 5'-phosphate + formate + H(+)
Left side:
- 2-amino-5-formylamino-6-(5-phospho-D-ribosylamino)pyrimidin-4(3H)-one [2-amino-5-formylamino-6-(1-D-ribosylamino)pyrimidin-4(3H)-one 5'-phosphate(2−)]: CHEBI:57258; formula C10H14N5O9P, charge -2; SMILES Nc1nc(N[C@@H]2O[C@H](COP(=O)([O-])[O-])[C@@H](O)[C@H]2O)c(NC=O)c(=O)[nH]1
- H2O [water]: CHEBI:15377; formula H2O, charge 0; SMILES O
Right side:
- 2,5-diamino-6-(1-D-ribosylamino)pyrimidin-4(3H)-one 5'-phosphate [2,5-diamino-6-(1-D-ribosylamino)pyrimidin-4(3H)-one 5'-phosphate(2−)]: CHEBI:59545; formula C9H14N5O8P, charge -2; SMILES Nc1nc(N[C@@H]2O[C@H](COP(=O)([O-])[O-])[C@@H](O)[C@H]2O)c(N)c(=O)[nH]1
- formate: CHEBI:15740; formula CHO2, charge -1; SMILES O=C[O-]
- H(+) [hydron]: CHEBI:15378; formula H, charge 1; SMILES [H+]
Reaction SMILES (left to right): [H]C(=O)NC1=C(N[C@@H]2O[C@H](COP(=O)([O-])[O-])[C@@H](O)[C@H]2O)N=C(N)NC1=O.[H]O[H]>>NC1=NC(N[C@@H]2O[C@H](COP(=O)([O-])[O-])[C@@H](O)[C@H]2O)=C(N)C(=O)N1.[H]C(=O)[O-].[H+]
Status: approved, chemically balanced.
Gene Ontology function: GO:0043729 2-amino-5-formylamino-6-(5-phosphoribosylamino)pyrimidin-4(3H)-one formate-lyase activity
Cross-references: MetaCyc RXN-10056

Enzymes curated in Swiss-Prot (18 proteins, 18 organisms):
- Methanocaldococcus jannaschii (strain ATCC 43067 / DSM 2661 / JAL-1 / JCM 10045 / NBRC 100440) (Methanococcus jannaschii): arfB, 2-amino-5-formylamino-6-ribosylaminopyrimidin-4(3H)-one 5'-monophosphate deformylase (Q57580; experimental; PMID:19309161)
- Methanobrevibacter ruminantium (strain ATCC 35063 / DSM 1093 / JCM 13430 / OCM 146 / M1) (Methanobacterium ruminantium): arfB, 2-amino-5-formylamino-6-ribosylaminopyrimidin-4(3H)-one 5'-monophosphate deformylase (D3E3M2; by sequence model)
- Methanobrevibacter smithii (strain ATCC 35061 / DSM 861 / OCM 144 / PS): arfB, 2-amino-5-formylamino-6-ribosylaminopyrimidin-4(3H)-one 5'-monophosphate deformylase (A5UJL1; by sequence model)
- Methanocaldococcus fervens (strain DSM 4213 / JCM 15782 / AG86) (Methanococcus fervens): arfB, 2-amino-5-formylamino-6-ribosylaminopyrimidin-4(3H)-one 5'-monophosphate deformylase (C7P7V6; by sequence model)
- Methanocaldococcus infernus (strain DSM 11812 / JCM 15783 / ME): arfB, 2-amino-5-formylamino-6-ribosylaminopyrimidin-4(3H)-one 5'-monophosphate deformylase (D5VQW1; by sequence model)
- Methanocaldococcus sp. (strain FS406-22): arfB, 2-amino-5-formylamino-6-ribosylaminopyrimidin-4(3H)-one 5'-monophosphate deformylase (D3S4A5; by sequence model)
- Methanocaldococcus vulcanius (strain ATCC 700851 / DSM 12094 / M7) (Methanococcus vulcanius): arfB, 2-amino-5-formylamino-6-ribosylaminopyrimidin-4(3H)-one 5'-monophosphate deformylase (C9RGE3; by sequence model)
- Methanococcus aeolicus (strain ATCC BAA-1280 / DSM 17508 / OCM 812 / Nankai-3): arfB, 2-amino-5-formylamino-6-ribosylaminopyrimidin-4(3H)-one 5'-monophosphate deformylase (A6UUS5; by sequence model)
- Methanococcus maripaludis (strain C5 / ATCC BAA-1333): arfB, 2-amino-5-formylamino-6-ribosylaminopyrimidin-4(3H)-one 5'-monophosphate deformylase (A4G0L4; by sequence model)
- Methanococcus maripaludis (strain C6 / ATCC BAA-1332): arfB, 2-amino-5-formylamino-6-ribosylaminopyrimidin-4(3H)-one 5'-monophosphate deformylase (A9A8V8; by sequence model)
- Methanococcus maripaludis (strain C7 / ATCC BAA-1331): arfB, 2-amino-5-formylamino-6-ribosylaminopyrimidin-4(3H)-one 5'-monophosphate deformylase (A6VHX1; by sequence model)
- Methanococcus maripaludis (strain DSM 14266 / JCM 13030 / NBRC 101832 / S2 / LL): arfB, 2-amino-5-formylamino-6-ribosylaminopyrimidin-4(3H)-one 5'-monophosphate deformylase (Q6LWK4; by sequence model)
- Methanococcus vannielii (strain ATCC 35089 / DSM 1224 / JCM 13029 / OCM 148 / SB): arfB, 2-amino-5-formylamino-6-ribosylaminopyrimidin-4(3H)-one 5'-monophosphate deformylase (A6UQY8; by sequence model)
- Methanococcus voltae (strain ATCC BAA-1334 / A3): arfB, 2-amino-5-formylamino-6-ribosylaminopyrimidin-4(3H)-one 5'-monophosphate deformylase (D7DV18; by sequence model)
- Methanosphaera stadtmanae (strain ATCC 43021 / DSM 3091 / JCM 11832 / MCB-3): arfB, 2-amino-5-formylamino-6-ribosylaminopyrimidin-4(3H)-one 5'-monophosphate deformylase (Q2NF45; by sequence model)
- Methanothermobacter marburgensis (strain ATCC BAA-927 / DSM 2133 / JCM 14651 / NBRC 100331 / OCM 82 / Marburg) (Methanobacterium thermoautotrophicum): arfB, 2-amino-5-formylamino-6-ribosylaminopyrimidin-4(3H)-one 5'-monophosphate deformylase (D9PWM7; by sequence model)
- Methanothermobacter thermautotrophicus (strain ATCC 29096 / DSM 1053 / JCM 10044 / NBRC 100330 / Delta H) (Methanobacterium thermoautotrophicum): arfB, 2-amino-5-formylamino-6-ribosylaminopyrimidin-4(3H)-one 5'-monophosphate deformylase (O26747; by sequence model)
- Methanothermus fervidus (strain ATCC 43054 / DSM 2088 / JCM 10308 / V24 S): arfB, 2-amino-5-formylamino-6-ribosylaminopyrimidin-4(3H)-one 5'-monophosphate deformylase (E3GWT5; by sequence model)

Literature: PMID:19309161
